Organism: Salinispora tropica (strain ATCC BAA-916 / DSM 44818 / JCM 13857 / NBRC 105044 / CNB-440)

Sub-pathway: heme O from protoheme
Step 1 of 1: Protoheme IX farnesyltransferase, gene ctaB (Strop_3088), UniProt A4X9F8, EC 2.5.1.141
  heme b + (2E,6E)-farnesyl diphosphate + H2O = Fe(II)-heme o + diphosphate [RHEA:28070]
  Location: Cell membrane; Multi-pass membrane protein
  Function: Converts heme B (protoheme IX) to heme O by substitution of the vinyl group on carbon 2 of heme B porphyrin ring with a hydroxyethyl farnesyl side group.
  Evidence for the pathway: by sequence model

Pathway: heme O biosynthesis (porphyrin-containing compound metabolism) in Salinispora tropica (strain ATCC BAA-916 / DSM 44818 / JCM 13857 / NBRC 105044 / CNB-440).
